bisindolylmaleimide I
Fundulus lima, Comparative Toxicogenomics Database, MeSH C070515

Interactions in context:
- bisindolylmaleimide I inhibits the reaction [Cadmium Chloride results in decreased activity of ABCC2 protein] (PMID 11961059)
- bisindolylmaleimide I inhibits the reaction [Mercuric Chloride results in decreased activity of ABCC2 protein] (PMID 11961059)
